Irganox 1010
Homo sapiens, Comparative Toxicogenomics Database, MeSH C045762

Interactions in context:
- Irganox 1010 binds to and results in decreased activity of PPARG protein (PMID 27633901)
- Irganox 1010 binds to and results in increased activity of PPARG protein (PMID 27633901)
- Irganox 1010 binds to and results in decreased activity of THRB protein (PMID 27633901)
